Automatic matches of the figure's words to Homo sapiens gene names (unchecked): RNF43, ZNRF3, LRP6, LRP5, APC, CTNNB1, TCF4

Caption: Modulation of surface Fzd density by R-spondin-LGR5-RNF43. Cell surface Fzd is ubiquitinated and cleared by stem cell enriched E3 ubiquitin ligases RNF43/ZNRF3 for dampening the signaling (Left Panel). R-spondin enhances Wnt/β-catenin signaling pathway by binding to RNF43/ZNRF3 and LGR5, triggering internalization of ternary complex consisting RNF43/ZNRF3 thereby increasing surface Fzd density (Right Panel).
Paper: Keeping Wnt Signalosome in Check by Vesicular Traffic. QIANG FENG, et al. J Cell Physiol. ;230(6):1170-1180. PMC4433473, F4
Pathway figure: Surface Fzd density by R-spondin-LGR5-RNF43
